Type: complex
Organism: Homo sapiens

Targets:
- [this complex] increases the expression of MYF5 by transcriptional regulation (indirect). PMID 22863532

Regulator: PAX7/MLL2 complex
Identifier: SIGNOR-C91
Members: PAX7, MLL2 complex